Reaction: loganin + an oxidized flavin + H2O = 7-deoxyloganin + a reduced flavin + O2
Not balanced or not checked.
Compounds:
- loganin (MNXM1570; chebi:15771), C17H26O10, charge 0, SMILES COC(=O)C1=CO[C@@H](O[C@@H]2O[C@H](CO)[C@@H](O)[C@H](O)[C@H]2O)[C@@H]2[C@@H](C)[C@@H](O)C[C@H]12
- an oxidized flavin (MNXM729100; chebi:60531), C12H8N4O2*, charge -1, SMILES [*]N1C2=CC(C)=C(C)C=C2N=C2C(=O)[N-]C(=O)N=C21
- H2O (WATER; mnx:WATER), H2O, charge 0, SMILES [H]O[H]
- 7-deoxyloganin (MNXM6965; chebi:18370), C17H26O9, charge 0, SMILES COC(=O)C1=CO[C@@H](O[C@@H]2O[C@H](CO)[C@@H](O)[C@H](O)[C@H]2O)[C@H]2[C@@H]1CC[C@@H]2C
- a reduced flavin (MNXM728238; chebi:62787), C12H11N4O2*, charge 0, SMILES [*]N1C2=CC(C)=C(C)C=C2NC2=C1NC(=O)NC2=O
- O2 (MNXM735438; chebi:15379), O2, charge 0, SMILES O=O

The same reaction in each source database:
- MetaCyc: 7-deoxyloganin + dioxygen + a reduced [NADPH-hemoprotein reductase] => loganin + H2O + an oxidized [NADPH-hemoprotein reductase]

Names: 7-deoxyloganate 7-hydroxylase
EC numbers: 1.14.14.85 (7-deoxyloganate 7-hydroxylase)
Source identifiers: MetaCyc 1.14.13.74-RXN
MetaNetX MNXR148227
